Reaction: NADH (MNXM10) + 3-methylbutanoyl-CoA (MNXM1363975) + CO2 (MNXM13) = 4-methyl-2-oxopentanoate (MNXM404) + CoA (MNXM727276) + NAD(+) (MNXM8)
Mass and charge balanced.

The same reaction in each source database:
- BiGG: CO2 CO2 + Nicotinamide adenine dinucleotide - reduced + Isovaleryl-CoA = 4-Methyl-2-oxopentanoate + Coenzyme A + Nicotinamide adenine dinucleotide
- KEGG: 4-Methyl-2-oxopentanoate + CoA + NAD+ <=> 3-Methylbutanoyl-CoA + CO2 + NADH + H+
- MetaCyc: 4-methyl-2-oxopentanoate + coenzyme A + NAD+ => 3-methylbutanoyl-CoA + CO2 + NADH
- Rhea: 4-methyl-2-oxopentanoate + NAD(+) + CoA = 3-methylbutanoyl-CoA + CO2 + NADH
- SABIO-RK: NAD+ + Coenzyme A + 4-Methyl-2-oxopentanoate = NADH + H+ + CO2 + 3-Methylbutanoyl-CoA
- ModelSEED: NAD + CoA + 4MOP = NADH + CO2 + Isovaleryl-CoA
- VMH: Nicotinamide adenine dinucleotide + Coenzyme A + 4-methyl-2-oxopentanoate => Nicotinamide adenine dinucleotide - reduced + Carbon dioxide + Isovaleryl-CoA

Names: 2-oxoisovalerate dehydrogenase (acylating; 4-methyl-2-oxopentaoate), mitochondrial; 2-oxoisovalerate dehydrogenase (acylating; 4-methyl-2-oxopentaoate); 4-methyl-2-oxopentanoate:NAD+ oxidoreductase (CoA-mehtylpropanoylating); 4-methyl-2-oxopentanoate dehydrogenase (acylating); (CoA-mehtylpropanoylating); 2-oxoisovalerate dehydrogenase (acylating 4-methyl-2-oxopentaoate); 2-oxoisovalerate dehydrogenase (acylating- 4-methyl-2-oxopentaoate); 4-Methyl-2-oxopentanoate:NAD+ oxidoreductase; R01651; 2KETO-4METHYL-PENTANOATE-DEHYDROG-RXN.m; branched-chain alpha-keto acid dehydrogenase system; 3-methyl-2-oxobutanoate dehydrogenase (2-methylpropanoyl-transferring); dihydrolipoyl dehydrogenase; dihydrolipoyllysine-residue (2-methylpropanoyl)transferase
EC numbers: 1.2.1; 1.2.1.25 (branched-chain alpha-keto acid dehydrogenase system); 1.2.4.4 (3-methyl-2-oxobutanoate dehydrogenase (2-methylpropanoyl-transferring)); 1.8.1.4 (dihydrolipoyl dehydrogenase); 2.3.1.168 (dihydrolipoyllysine-residue (2-methylpropanoyl)transferase)
Source identifiers: BiGG OIVD1m, BiGG OIVD1r, KEGG R01651, MetaCyc 2KETO-4METHYL-PENTANOATE-DEHYDROG-RXN, Rhea 25177, SABIO-RK 1788, ModelSEED rxn01207, ModelSEED rxn27534, VMH OIVD1, VMH OIVD1m, VMH OIVD1r
MetaNetX MNXR188585
